(+)-Thujan-3-one
KEGG compound C20260
Also called: (+)-Isothujone

Properties:
- Formula: C10H16O
- Exact mass: 152.1201
- Mol weight: 152.23

Reactions:
- (+)-Thujan-3-ol + NAD+ <=> (+)-Thujan-3-one + NADH + H+ (R09986, EC 1.1.1.323)
- (+)-Thujan-3-ol + NADP+ <=> (+)-Thujan-3-one + NADPH + H+ (R09987, EC 1.1.1.323)

Classification:
- Lipids > PR  Prenol lipids > PR01 Isoprenoids > PR0102 C10 isoprenoids (monoterpenes) > PR010212 Bicyclic monoterpenoids

Cross-references:
- CAS: 471-15-8
- PubChem: 163312000
